BioModels MODEL1006230113: Heldt2002_OrthostaticStress_lpc

Publication: PMID 11842064

This a model from the article:
Computational modeling of cardiovascular response to orthostatic stress.
Heldt T, Shim EB, Kamm RD, Mark RG. J Appl Physiol 2002 Mar;92(3):1239-54 11842064 ,
Abstract:
The objective of this study is to develop a model of the cardiovascular system capable of simulating the short-term (< or = 5 min) transient and steady-state hemodynamic responses to head-up tilt and lower body negative pressure. The model consists of a closed-loop lumped-parameter representation of the circulation connected to set-point models of the arterial and cardiopulmonary baroreflexes. Model parameters are largely based on literature values. Model verification was performed by comparing the simulation output under baseline conditions and at different levels of orthostatic stress to sets of population-averaged hemodynamic data reported in the literature. On the basis of experimental evidence, we adjusted some model parameters to simulate experimental data. Orthostatic stress simulations are not statistically different from experimental data (two-sided test of significance with Bonferroni adjustment for multiple comparisons). Transient response characteristics of heart rate to tilt also compare well with reported data. A case study is presented on how the model is intended to be used in the future to investigate the effects of post-spaceflight orthostatic intolerance.
This model was taken from the CellML repository and automatically converted to SBML.
The original model was: Heldt T, Shim EB, Kamm RD, Mark RG. (2002) - version=1.0
The original CellML model was created by:
David Cumin
The University of Auckland


Rules and equations
- d(Faod)/dt = (Paodc - Faod * Raod - Psap) / Laod
- d(Faop)/dt = (Paopc - Faop * Raop * 16.6667 - Paodc) / Laop * 0.06
- d(Fpad)/dt = (Ppadc - Ppac - Fpad * Rpad) / Lpad
- d(Fpap)/dt = (Ppapc - Ppadc - Fpap * Rpap * 16.6667) / Lpa * 0.06
- d(MAP)/dt = (Psa - MAP) / COtau
- d(Paopc)/dt = (Flv - Vaop - Faop * 16.6667 - Fcorao) * (1 / Ccorao + Px2 / 1 * exp(Vcorao / Vx1) / (exp(Vcorao / Vx1) - 1)^2)
- d(Vaod)/dt = (Faop - Faod * 0.06 - Fcrb * 0.06) * 16.6667
- d(Vaop)/dt = (Paopc - Vaop / Caop + Px2 * 1 / (exp(Vaop / Vx8) - 1)) / Rtaop
- d(Vcorao)/dt = Flv - Vaop - Faop * 16.6667 - Fcorao
- d(Vcorcap)/dt = Fcorsa - Fcorcap
- d(Vcorea)/dt = Fcorao - Fcorea
- d(Vcorev)/dt = Fcorlv - Fcorev
- d(Vcorla)/dt = Fcorea - Fcorla
- d(Vcorlv)/dt = Fcorsv - Fcorlv
- d(Vcorsa)/dt = Fcorla - Fcorsa
- d(Vcorsv)/dt = Fcorcap - Fcorsv
- d(Vla)/dt = Fpv - Fla
- d(Vlv)/dt = Fla - Flv
- d(Vpa)/dt = Fpad - Fps - Fpa
- d(Vpad)/dt = (Fpap - Fpad * 0.06) * 16.6667
- d(Vpap)/dt = Frv - Fpap * 16.6667
- d(Vpc)/dt = Fpa - Fpc
- d(Vpv)/dt = Fpc + Fps - Fpv
- d(Vra)/dt = Fvc - Fra + Fcorev
- d(Vrv)/dt = Fra - Frv
- d(Vsa)/dt = Fsap - Fsa
- d(Vsap)/dt = Faod - Fsap
- d(Vsc)/dt = Fsa - Fsc
- d(Vsv)/dt = Fsc - Fsv
- d(Vvc)/dt = Fsv + Fcrb - Fvc
- hrf = 60 / HR
- beattime = t - floor(t / hrf) * hrf
- Tsv = TsvK * sqrt(1 * 1 / HR) * 7.74597
- Tsa = TsaK * sqrt(1 / HR) * 7.74597
- trelv = beattime - PRint
- trela = beattime
- yla = {(1 - cos(pi * trela / Tsa)) / 2 if trela >= 0 and trela <= Tsa; (1 + cos(2 * pi * (trela - Tsa) / Tsa)) / 2 if trela < 1.5 * Tsa and trela >= Tsa; otherwise 0}
- yra = yla
- ylv = {(1 - cos(pi * trelv / Tsv)) / 2 if trelv >= 0 and trelv <= Tsv; (1 + cos(2 * pi * (trelv - Tsv) / Tsv)) / 2 if trelv < 1.5 * Tsv and trelv >= Tsv; otherwise 0}
- yrv = ylv
- Era = (Emaxra - Eminra) * yra + Eminra
- Erv = (Emaxrv - Eminrv) * yrv + Eminrv
- Ela = (Emaxla - Eminla) * yla + Eminla
- Elv = (Emaxlv - Eminlv) * ylv + Eminlv
- Fcorao = (Pcoraoc - Pcoreac) / Rcorao
- Fcorcap = (Pcorcapc - Pcorsvc) / Rcorcap
- Fcorea = (Pcoreac - Pcorlac) / Rcorea
- Fcorev = (Pcorevc - Prac) / Rcorev
- Fcorla = (Pcorlac - Pcorsac) / Rcorla
- Fcorlv = (Pcorlvc - Pcorevc) / Rcorlv
- Fcorsa = (Pcorsac - Pcorcapc) / Rcorsa
- Fcorsv = (Pcorsvc - Pcorlvc) / Rcorsv
- Fcrb = (Paodc - Pvcc) / Rcrb
- Fla = {(Plac - Plvc) / Rla if Plac > Plvc; otherwise 0}
- Flv = {(Plvc - Paopc) / Rav if Plvc > Paopc; otherwise 0}
- Fpa = (Ppac - Ppcc) / Rpa
- Fpc = (Ppcc - Ppvc) / Rpc
- Fps = (Ppac - Ppvc) / Rps
- Fpv = (Ppvc - Plac) / Rpv
- Fra = {(Prac - Prvc) / Rra if Prac > Prvc; otherwise 0}
- Frv = {(Prvc - Ppapc) / Rpuv if Prvc > Ppapc; otherwise 0}
- Fsa = (Psa - Psc) / Rsa
- Fsap = (Psap - Psa) / Rsap
- Fsc = (Psc - Psv) / Rsc
- Fsv = (Psv - Pvcc) / Rsv
- Fvc = (Pvcc - Prac) / Rvc
- P_QRSwave = {5 if t > beattime and t < beattime + 0.02; 10 if t > beattime + PRint and t < beattime + PRint + 0.02; otherwise 0}
- Paod = Paodc - Pbs
- Paodc = (Rtaod * Rcrb * Faop - Rtaod * Rcrb * Faod * 0.06 + Vaod * Rcrb / Caod * 0.06 - Rcrb * Px2 / (exp(Vaod / Vx8) - 1) * 0.06 + Pvcc * Rtaod * 0.06) / (Rcrb + Rtaod) * 16.6667
- Paop = Paopc - Pplc
- Pcorao = Paop
- Pcoraoc = Paopc
- Pcorcap = Vcorcap / Ccorcap - Px1 * 1 / (exp(Vcorcap / Vx1) - 1)
- Pcorcapc = Pcorcap + Pcorisfc
- Pcorea = Vcorea / Ccorea - Px1 * 1 / (exp(Vcorea / Vx1) - 1)
- Pcoreac = Pcorea + Ppcdc
- Pcorev = Vcorev / Ccorev - Px2 * 1 / (exp(Vcorev / Vx8) - 1)
- Pcorevc = Pcorev + Ppcdc
- Pcorisfc = abs((Plvc - Ppcdc) / 2)
- Pcorla = Vcorla / Ccorla - Px1 * 1 / (exp(Vcorla / Vx1) - 1)
- Pcorlac = Pcorla + Pcorisfc
- Pcorlv = Vcorlv / Ccorlv - Px1 * 1 / (exp(Vcorlv / Vx1) - 1)
- Pcorlvc = Pcorlv + Ppcdc
- Pcorsa = Vcorsa / Ccorsa - Px1 * 1 / (exp(Vcorsa / Vx1) - 1)
- Pcorsac = Pcorsa + Pcorisfc
- Pcorsv = Vcorsv / Ccorsv - Px1 * 1 / (exp(Vcorsv / Vx1) - 1)
- Pcorsvc = Pcorsv + Ppcdc
- Pla = (Vla - Vlar) * Ela - Px2 * 1 / (exp(Vla / Vx8) - 1)
- Plac = Pla + Ppcdc
- Plv = (Vlv - Vlvr) * Elv - Px2 * 1 / (exp(Vlv / Vx8) - 1)
- Plvc = Plv + Ppcdc
- Ppa = Vpa / Cpa - Px2 * 1 / (exp(Vpa / Vx8) - 1)
- Ppac = Ppa + Pplc
- Ppad = Ppadc - Pplc
- Ppadc = Vpad * Rtpad + Pplc + Vpad / Ctpad - Px2 * 1 / (exp(Vpad / Vx8) - 1)
- Ppap = Ppapc - Pplc
- Ppapc1 = (Rpuv * Vpap / Ctpap - Rpuv * Px2 * 1 / (exp(Vpap / Vx8) - 1) + Prvc * Rtpap - Rpuv * Rtpap * Fpap * 16.6667 + Pplc * Rpuv) / (Rtpap + Rpuv)
- Ppapc2 = Vpap / Ctpap + Pplc - Rtpap * Fpap * 16.6667 - Px2 * 1 / (exp(Vpap / Vx8) - 1)
- Ppapc = {Ppapc1 if Prvc > Ppapc1; otherwise Ppapc2}
- Ppc = Vpc / Cpc - Px2 * 1 / (exp(Vpc / Vx8) - 1)
- Ppcc = Ppc + Pplc
- Ppcd = K_pcd * exp((Vpcd - Vpcd_o) / phi_pcd) - Px2 * 1 / (exp(Vpcd / Vx75) - 1)
- Ppcdc = Ppcd + Pplc
- Ppl = Pplc - Pbs
- Ppv = Vpv / Cpv - Px2 * 1 / (exp(Vpv / Vx8) - 1)
- Ppvc = Ppv + Pplc
- Pra = (Vra - Vrar) * Era - Px2 * 1 / (exp(Vra / Vx8) - 1)
- Prac = Pra + Ppcdc
- Prv = (Vrv - Vrvr) * Erv - Px2 * 1 / (exp(Vrv / Vx8) - 1)
- Prvc = Prv + Ppcdc
- Psa_a = Kc * log10((Vsa - Vsa_o) / Do + 1)
- Psa = F_vaso * Psa_a + (1 - F_vaso) * Psa_p
- Psa_p = Kp1 * exp(tau_p * (Vsa - Vsa_o)) + Kp2 * (Vsa - Vsa_o)^2
- Psap = Vsap / Csap - Px2 * 1 / (exp(Vsap / Vx8) - 1)
- Psc = Vsc / Csc - Px2 * 1 / (exp(Vsc / Vx8) - 1)
- Psv = Kv * log10(Vmax_sv / Vsv - 0.99) * (-1)
- PulArtVol = Vpap + Vpad + Vpa
- PulVenVol = Vpv
- Pvc = {D2 + K2 * exp(Vo / Vmin_vc) + K1 * (Vvc - Vo) / 1 - Px2 / (exp(Vvc / Vx8) - 1) if Vvc > Vo; otherwise D2 + K2 * exp(Vvc / Vmin_vc) - Px2 / (exp(Vvc / Vx8) - 1)}
- Pvcc = Pvc + Pplc
- Rsa = Rsao + Kr * exp(4 * F_vaso) + Kr * (Vsa_max / Vsa)^2
- Rvc = KR * (Vmax_vc / Vvc)^2 + Ro
- SV = COutput / HR * 60
- SysArtVol = Vaop + Vaod + Vsa + Vsap
- SysVenVol = Vsv + Vvc
- VBcirc = Vtot - perifl
- Vcorcirc = Vcorao + Vcorea + Vcorla + Vcorsa + Vcorcap + Vcorsv + Vcorlv + Vcorev
- Vlar = (1 - yla) * (Vlard - Vlars) + Vlars
- Vlvr = (1 - ylv) * (Vlvrd - Vlvrs) + Vlvrs
- Vpcd = Vrv + Vra + Vlv + Vla + perifl + Vmyo + Vcorcirc
- Vrar = (1 - yra) * (Vrard - Vrars) + Vrars
- Vrvr = (1 - yrv) * (Vrvrd - Vrvrs) + Vrvrs
- Vtot = Vra + Vrv + Vpap + Vpad + Vpa + Vpc + Vpv + Vla + Vlv + Vaop + Vaod + Vsa + Vsap + Vsc + Vsv + Vvc + perifl + Vcorcirc

Parameters
t; Vlvrd = 72; Vlvrs = 23; Vrvrd = 103; Vrvrs = 53; Vlard = 10; Vlars = 8; Vrard = 10; Vrars = 8; Rra = 0.001; Rla = 0.001; PRint = 0.12
Emaxlv = 5.6; Eminlv = 0.186875; Emaxrv = 0.67; Eminrv = 0.104164; Emaxra = 0.109168; Eminra = 0.0992432; Emaxla = 0.144619; Eminla = 0.131472; Pbs = 0; Vmyo = 238; TsvK = 0.35; TsaK = 0.2
HR = 77; Vra = 78.2537; Vrv = 167.481; Vla = 85.9126; Vlv = 125.361; COutput = 108.569; Rav = 0.0001; Raop = 0.0001; Rcrb = 6.82845; Raod = 0.025; Rtaop = 0.2; Rtaod = 0.3
Rsap = 0.025; Rsc = 0.154505; Rsv = 0.13813; Rsao = 0.550806; Caop = 0.344573; Caod = 1.45447; Csap = 1.48434; Csc = 7.98224; Laop = 0.00035; Laod = 0.00035; Kc = 497.785; Do = 50
Vsa_o = 485.762; Vsa_max = 577.711; Kp1 = 0.03; Kp2 = 0.05; Kr = 0.01; tau_p = 0.1; Kv = 21.83; Vmax_sv = 3379.55; D2 = -5; K1 = 0.0968305; K2 = 0.4; KR = 0.001
Ro = 0.025; Vo = 129.649; Vmax_vc = 350.531; Vmin_vc = 50.0107; COtau = 15; Pplc = -5.6; Px2 = 2; Vx8 = 8; Vx75 = 75; Vx1 = 1; Px1 = 1; F_vaso = 0.5
Paopc = 87.9397; MAP = 90.6179; Faop = 0.698577; Faod = 23.5957; Vaop = 31.1705; Vaod = 138.448; Vsa = 519.792; Vsap = 129.644; Vsc = 256.856; Vsv = 2961.65; Vvc = 232.466; Rpuv = 0.0001
Rtpap = 0.05; Rtpad = 0.05; Rpap = 0.0001; Rpad = 0.03; Rps = 4.2958; Rpa = 0.0565149; Rpc = 0.0309027; Rpv = 0.0001; Ctpap = 1.53659; Ctpad = 2.68937; Cpa = 3.13214; Cpc = 7.7147
Cpv = 27.8703; Lpa = 0.000180191; Lpad = 0.000193224; Vpap = 33.1398; Vpad = 60.112; Vpa = 58.926; Vpc = 107.57; Vpv = 293.04; Fpap = 1.2282; Fpad = 57.1876; K_pcd = 1; phi_pcd = 40
Vpcd_o = 785; perifl = 15; Rcorao = 2.64237; Rcorea = 2.64237; Rcorla = 5.07334; Rcorsa = 5.07334; Rcorcap = 4.22779; Rcorsv = 0.493248; Rcorlv = 0.493248; Rcorev = 0.493248; Ccorao = 0.13; Ccorea = 0.05507
Ccorla = 0.09129; Ccorsa = 0.15602; Ccorcap = 1.8; Ccorsv = 0.58155; Ccorlv = 0.68372; Ccorev = 0.832299; Vcorao = 2.76087; Vcorea = 4.41135; Vcorla = 4.9928; Vcorsa = 4.22047; Vcorcap = 8.55228; Vcorsv = 7.8362
Vcorlv = 8.21396; Vcorev = 8.76758